NAD salvage pathway I (PNC VI cycle)

Organism: Escherichia coli K-12 MG1655
Source: EcoCyc 27.1

Reactions in order:
1. ATP + nicotinate adenine dinucleotide + L-glutamine + H2O => H+ + AMP + diphosphate + NAD+ + L-glutamate (EC 6.3.5.1; NAD-SYNTH-GLN-RXN)
   no enzyme is linked to this step in the database
   follows step 6
2. H2O + NAD+ => 2 H+ + β-nicotinamide D-ribonucleotide + AMP (EC 3.6.1.22; NADPYROPHOSPHAT-RXN)
   no enzyme is linked to this step in the database
   follows step 7
3. H2O + β-nicotinamide D-ribonucleotide => D-ribofuranose 5-phosphate + nicotinamide + H+ (EC 3.2.2.14, 3.2.2.6; NMNNUCLEOSID-RXN)
   enzyme: NMN nucleosidase, gene not recorded (protein NMNNUCLEOSID-MONOMER)
4. nicotinamide + H2O => ammonium + nicotinate (EC 3.5.1.19; NICOTINAMID-RXN)
   enzyme: nicotinamidase, encoded by pncA (b1768); inhibited by NAD+ (competitive); Km nicotinamide 175 µM, nicotinamide 70 µM; evidence: experimental, PMID 4399474, 4326215, 8726014, 13717628, 29253849. Note: Nicotinamidase activity in cell extracts of E. coli K-12 was competitively inhibited by NAD+ [PMID 4326215].
5. nicotinate + 5-phospho-α-D-ribose 1-diphosphate + ATP + H2O => β-nicotinate D-ribonucleotide + diphosphate + ADP + phosphate (EC 6.3.4.21; NICOTINATEPRIBOSYLTRANS-RXN)
   enzyme: nicotinate phosphoribosyltransferase, encoded by pncB (b0931); Km ATP 400 µM, nicotinate 2 µM, 5-phospho-α-D-ribose 1-diphosphate 30 µM; evidence: experimental, PMID 346557, 13717628, 2211655
6. H+ + ATP + β-nicotinate D-ribonucleotide => diphosphate + nicotinate adenine dinucleotide (EC 2.7.7.18; NICONUCADENYLYLTRAN-RXN)
   enzyme: nicotinate-nucleotide adenylyltransferase, encoded by nadD (b0639); cofactors: Mg2+; activated by K+; Km β-nicotinamide D-ribonucleotide 9400 µM, β-nicotinate D-ribonucleotide 110 µM, ATP 117 µM, β-nicotinate D-ribonucleotide 80 µM, β-nicotinate D-ribonucleotide 30 µM, diphosphate 1100 µM, nicotinate adenine dinucleotide 4.5 µM, ATP 500 µM; kcat β-nicotinamide D-ribonucleotide 0.76 /s, β-nicotinate D-ribonucleotide 4.9 /s; evidence: experimental, PMID 10894752, 16153292, 19716475, 28455340, 13717628. Note: The enzyme is able to catalyze the reverse reaction as well in vitro [PMID 10894752]; however, it seems unlikely that the diphosphate concentration in vivo is high enough to allow formation of ATP and nicotinate mononucleotide.  Partial purification and characterization of the enzyme in [PMID 4291828] used E. coli B.
7. ammonium + ATP + nicotinate adenine dinucleotide => H+ + AMP + diphosphate + NAD+ (EC 6.3.1.5; NAD-SYNTH-NH3-RXN)
   enzyme: NAD+ synthetase, NH3-dependent, encoded by nadE (b1740); cofactors: Mg2+; inhibited by ADP, adenosine, 3'-deoxyadenosine, psicofuranine, AMP, decoyinine; evidence: experimental, PMID 8195100, 10544053. Note: Purification and characterization of the enzyme in [PMID 4290215] used E. coli B.  Either Mg2+ or Mn2+ could satisfy the metal ion requirement. Mn2+ was more effective at low concentrations, but at high concentrations it inhibited the reaction; Mg2+ did not [PMID 4290215].

Genes (4): pncA, pncB, nadD, nadE

Identifier: PYRIDNUCSAL-PWY
Synonyms: pyridine nucleotide cycling; nicotinamide adenine dinucleotide salvage
Pathway class: NAD Biosynthesis
Evidence: experimental

Summary:
Even though NAD molecules are not consumed during oxidation reactions, they have a relatively short half-life. For example, in E. coli the NAD+ half-life is 90 minutes. Once enzymatically degraded, the pyrimidine moiety of the molecule can be recouped via the NAD salvage cycles. This pathway is used for two purposes: it recycles the internally degraded NAD products nicotinamide D-ribonucleotide (also known as nicotinamide mononucleotide, or NMN) and nicotinamide, and it is used for the assimilation of exogenous NAD+.

Since the NAD+ molecule is highly polar, it has to be hydrolyzed before it can be transported across the cytoplasmic membrane for final uptake. It does seem to be able to penetrate the external membrane, though, as the enzymes that break it down are found in the periplasm [PMID 2841298]. NAD+ is first hydrolyzed by NAD pyrophosphatase into NMN, which can be hydrolyzed further to nicotinamide by NMN nucleosidase. Both enzymes are periplasmic. Both NMN and nicotinamide can be transported across the inner membrane into the cytoplasm. Once there, nicotinamide is converted via nicotinate to nicotinate nucleotide, at which point the pathway merges with the de novo biosynthesis pathway, and continues to NAD via deamido-NAD.

There are several flavors of the salvage pathway found in different organisms, and even within the same organism. The one described above contains 6 reaction steps, and is often referred to as the PNC VI pathway, for Pyridine Nucleotide Cycling. However, there are also a four-step cycle and a five-step cycle, termed PNC IV and V, respectively [PMID 220211, 6445894]. In the PNC IV cycle, the enzyme NMN amidohydrolase (also called NMN deamidase) converts NMN (which can be transported across the inner membrane in Enterobacteria) directly to nicotinate nucleotide, bypassing the enzymes nicotinamidase (PncA) and nicotine phosphoribosyl transferase (PncB), which are members of the PNC VI cycle. PNC IV is the major intracellular recycling pathway in E. coli [PMID 7021549], while PNC VI is the major cycle of Salmonella typhimurium [PMID 6445894].
